# wnt5b
Organism: Danio rerio
Protein name: Protein Wnt-5b

Receptors in cell-cell communication lists:
- fzd1: listed by CellChatDB, ConnectomeDB2025; ncWNT signalling; secreted signaling; KEGG: mmu04310; inferred from the human pair; PMID 25605717
- fzd2: listed by CellChatDB, ConnectomeDB2025; ncWNT signalling; secreted signaling; KEGG: mmu04310; inferred from the human pair; PMID 25605717, 27036869
- fzd4: listed by CellChatDB, ConnectomeDB2025; ncWNT signalling; secreted signaling; KEGG: mmu04310; inferred from the human pair; PMID 25605717
- fzd5 (Frizzled-5): listed by CellChatDB, ConnectomeDB2025; ncWNT signalling; secreted signaling; KEGG: mmu04310; inferred from the human pair; PMID 25605717
- fzd7b: listed by CellChatDB, ConnectomeDB2025; ncWNT signalling; secreted signaling; KEGG: mmu04310; inferred from the human pair; PMID 25605717
- fzd8a: listed by CellChatDB, ConnectomeDB2025; ncWNT signalling; secreted signaling; KEGG: mmu04310; inferred from the human pair; PMID 20093360, 25605717, 26849959
- fzd10: listed by CellChatDB; ncWNT signalling; secreted signaling; KEGG: mmu04310
- fzd3a: listed by CellChatDB; ncWNT signalling; secreted signaling; KEGG: mmu04310
- fzd3b: listed by CellChatDB; ncWNT signalling; secreted signaling; KEGG: mmu04310
- fzd6: listed by CellChatDB; ncWNT signalling; secreted signaling; KEGG: mmu04310
- fzd7a: listed by CellChatDB; ncWNT signalling; secreted signaling; KEGG: mmu04310
- fzd8b: listed by CellChatDB; ncWNT signalling; secreted signaling; KEGG: mmu04310
- fzd9a: listed by CellChatDB; ncWNT signalling; secreted signaling; KEGG: mmu04310
- fzd9b: listed by CellChatDB; ncWNT signalling; secreted signaling; KEGG: mmu04310
- ror2: listed by ConnectomeDB2025; PMID 38123680